MNXR173548: R08073

Reaction: trans-zeatin + beta-D-ribofuranose = 9-ribosyl-trans-zeatin + H2O
Mass and charge balanced.
Compounds:
- trans-zeatin (MNXM1371472; chebi:16522), C10H13N5O, charge 0, SMILES C/C(=C\CNC1=NC=NC2=C1N=CN2)CO
- beta-D-ribofuranose (MNXM3548; chebi:47002), C5H10O5, charge 0, SMILES OC[C@H]1O[C@@H](O)[C@H](O)[C@@H]1O
- 9-ribosyl-trans-zeatin (MNXM2871; chebi:71693), C15H21N5O5, charge 0, SMILES C/C(=C\CNC1=NC=NC2=C1N=CN2[C@@H]1O[C@H](CO)[C@@H](O)[C@H]1O)CO
- H2O (WATER; mnx:WATER), H2O, charge 0, SMILES [H]O[H]

The same reaction in each source database:
- ModelSEED rxn15718 (R08073): H2O + trans-Zeatin riboside = Zeatin + beta-D-Ribofuranose
